# GPCR_Prostate CancerCancer (part 1 of 2)
Organism: Homo sapiens
SIGNOR pathway: SIGNOR-GPCR_Prostate_Cancer

Causal relations, from stimulus to outcome:
lysophosphatidic acid (small molecule) up-regulates the activity of LPAR1 by chemical activation.
  Evidence (PMID 31160049; Homo sapiens, HEK-293A cell; Ligand-GPCR dataset): Here we systematically quantified ligand-induced interactions between 148 GPCRs and all 11 unique G alpha subunit C-termini. For each receptor, we probed chimeric G alpha subunit activation via a transforming growth factor-alpha (TGF alpha) shedding response in HEK293 cells lacking endogenous Gq/11- and G12/13- signaling.   We defined positive coupling if any member of the subfamily scored LogRAi ≥ -1 and negative coupling if all of the members scored LogRAi < -1 (Figure 3A-B). ROC analysis gives AUC = 0.78 (Figure S4A) when considering high-confidence known coupling data and suggested a threshold of LogRAi ≥ -1.0 for defining true couplings.   The score associated to this interaction has a LogRAi ≥ -1.0.

bradykinin (small molecule) up-regulates the activity of BDKRB1 by chemical activation.
  Evidence (PMID 31160049; Homo sapiens, HEK-293A cell; Ligand-GPCR dataset): Here we systematically quantified ligand-induced interactions between 148 GPCRs and all 11 unique G alpha subunit C-termini. For each receptor, we probed chimeric G alpha subunit activation via a transforming growth factor-alpha (TGF alpha) shedding response in HEK293 cells lacking endogenous Gq/11- and G12/13- signaling.   We defined positive coupling if any member of the subfamily scored LogRAi ≥ -1 and negative coupling if all of the members scored LogRAi < -1 (Figure 3A-B). ROC analysis gives AUC = 0.78 (Figure S4A) when considering high-confidence known coupling data and suggested a threshold of LogRAi ≥ -1.0 for defining true couplings.   The score associated to this interaction has a LogRAi ≥ -1.0.

prostaglandin E2(1-) (small molecule) up-regulates the activity of PTGER4 by chemical activation.
  Evidence (PMID 31160049; Homo sapiens, HEK-293A cell; Ligand-GPCR dataset): Here we systematically quantified ligand-induced interactions between 148 GPCRs and all 11 unique G alpha subunit C-termini. For each receptor, we probed chimeric G alpha subunit activation via a transforming growth factor-alpha (TGF alpha) shedding response in HEK293 cells lacking endogenous Gq/11- and G12/13- signaling.   We defined positive coupling if any member of the subfamily scored LogRAi ≥ -1 and negative coupling if all of the members scored LogRAi < -1 (Figure 3A-B). ROC analysis gives AUC = 0.78 (Figure S4A) when considering high-confidence known coupling data and suggested a threshold of LogRAi ≥ -1.0 for defining true couplings.   The score associated to this interaction has a LogRAi ≥ -1.0.

prostaglandin E2(1-) (small molecule) up-regulates the activity of PTGER2 by chemical activation.
  Evidence (PMID 31160049; Homo sapiens, HEK-293A cell; Ligand-GPCR dataset): Here we systematically quantified ligand-induced interactions between 148 GPCRs and all 11 unique G alpha subunit C-termini. For each receptor, we probed chimeric G alpha subunit activation via a transforming growth factor-alpha (TGF alpha) shedding response in HEK293 cells lacking endogenous Gq/11- and G12/13- signaling.   We defined positive coupling if any member of the subfamily scored LogRAi ≥ -1 and negative coupling if all of the members scored LogRAi < -1 (Figure 3A-B). ROC analysis gives AUC = 0.78 (Figure S4A) when considering high-confidence known coupling data and suggested a threshold of LogRAi ≥ -1.0 for defining true couplings.   The score associated to this interaction has a LogRAi ≥ -1.0.

Endothelin-1 (small molecule) up-regulates the activity of EDNRA by chemical activation.
  Evidence (PMID 31160049; Homo sapiens, HEK-293A cell; Ligand-GPCR dataset): Here we systematically quantified ligand-induced interactions between 148 GPCRs and all 11 unique G alpha subunit C-termini. For each receptor, we probed chimeric G alpha subunit activation via a transforming growth factor-alpha (TGF alpha) shedding response in HEK293 cells lacking endogenous Gq/11- and G12/13- signaling.   We defined positive coupling if any member of the subfamily scored LogRAi ≥ -1 and negative coupling if all of the members scored LogRAi < -1 (Figure 3A-B). ROC analysis gives AUC = 0.78 (Figure S4A) when considering high-confidence known coupling data and suggested a threshold of LogRAi ≥ -1.0 for defining true couplings.   The score associated to this interaction has a LogRAi ≥ -1.0.

SPOP (Speckle-type POZ protein) destabilizes NCOA3 by binding.
  Evidence (PMID 25278611; Homo sapiens, HEK-293 cell): Here, we analyzed changes in the ubiquitin landscape induced by prostate cancer-associated mutations of SPOP, an E3 ubiquitin ligase substrate-binding protein. SPOP mutants impaired ubiquitylation of a subset of proteins in a dominant-negative fashion. Of these, DEK and TRIM24 emerged as effector substrates consistently up-regulated by SPOP mutants. Up-regulation of DEK, TRIM24 and NCOA3 is a feature of prostate cancer SPOP mutations.

AGT (Angiotensinogen) up-regulates the activity of AGTR1 by binding.
  Evidence (PMID 17346243; Rattus norvegicus, vascular smooth muscle cell): AT(1) receptor (AngII type-1 receptor), a G-protein-coupled receptor, mediates most of the physiological and pathophysiological actions of AngII, and this receptor is predominantly expressed in cardiovascular cells, such as VSMCs (vascular smooth muscle cells)

GRP (Gastrin-releasing peptide) up-regulates GRPR by binding.
  Evidence (PMID 17251915; Homo sapiens): Indeed, many potent mitogens such as thrombin, lysophosphatidic acid (lpa), gastrin-releasing peptide (grp), endothelin and prostaglandins stimulate cell proliferation by acting on their cognate gpcrs in various cell types.

ERG (Transcriptional regulator ERG) represses the expression of NKX3-1 by transcriptional regulation (indirect).
  Evidence (PMID 25277175; Homo sapiens): Increased expression of ERG or other ETS factors under control of androgen responsive promoter (TMPRSS2) is an inevitable consequence of the fusion events, and it activates transcriptional program that contributes to oncogenesis by upregulating expression of, among others, MYC, EZH2 and SOX9 and repressing NKX3.

ERG increases the expression of EZH2 by transcriptional regulation (indirect).
  Evidence (PMID 25277175; Homo sapiens): Increased expression of ERG or other ETS factors under control of androgen responsive promoter (TMPRSS2) is an inevitable consequence of the fusion events, and it activates transcriptional program that contributes to oncogenesis by upregulating expression of, among others, MYC, EZH2 and SOX9 and repressing NKX3.

ERG increases the expression of MYC by transcriptional regulation (indirect).
  Evidence (PMID 25277175; Homo sapiens): Increased expression of ERG or other ETS factors under control of androgen responsive promoter (TMPRSS2) is an inevitable consequence of the fusion events, and it activates transcriptional program that contributes to oncogenesis by upregulating expression of, among others, MYC, EZH2 and SOX9 and repressing NKX3.

F2R (Proteinase-activated receptor 1) up-regulates the activity of GNA15 by binding.
  Evidence (PMID 31160049; Homo sapiens, HEK-293A cell; GPCR-Ga dataset): Here we systematically quantified ligand-induced interactions between 148 GPCRs and all 11 unique G alpha subunit C-termini. For each receptor, we probed chimeric G alpha subunit activation via a transforming growth factor-alpha (TGF alpha) shedding response in HEK293 cells lacking endogenous Gq/11- and G12/13- signaling.   We defined positive coupling if any member of the subfamily scored LogRAi ≥ -1 and negative coupling if all of the members scored LogRAi < -1 (Figure 3A-B). ROC analysis gives AUC = 0.78 (Figure S4A) when considering high-confidence known coupling data and suggested a threshold of LogRAi ≥ -1.0 for defining true couplings.   The score associated to this interaction has a LogRAi ≥ -1.0.

F2R up-regulates the activity of GNA14 by binding.
  Evidence (PMID 31160049; Homo sapiens, HEK-293A cell; GPCR-Ga dataset): Here we systematically quantified ligand-induced interactions between 148 GPCRs and all 11 unique G alpha subunit C-termini. For each receptor, we probed chimeric G alpha subunit activation via a transforming growth factor-alpha (TGF alpha) shedding response in HEK293 cells lacking endogenous Gq/11- and G12/13- signaling.   We defined positive coupling if any member of the subfamily scored LogRAi ≥ -1 and negative coupling if all of the members scored LogRAi < -1 (Figure 3A-B). ROC analysis gives AUC = 0.78 (Figure S4A) when considering high-confidence known coupling data and suggested a threshold of LogRAi ≥ -1.0 for defining true couplings.   The score associated to this interaction has a LogRAi ≥ -1.0.

F2R up-regulates the activity of GNAQ by binding.
  Evidence (PMID 31160049; Homo sapiens; GPCR-Ga dataset): Here we systematically quantified ligand-induced interactions between 148 GPCRs and all 11 unique G alpha subunit C-termini. For each receptor, we probed chimeric G alpha subunit activation via a transforming growth factor-alpha (TGF alpha) shedding response in HEK293 cells lacking endogenous Gq/11- and G12/13- signaling.   We defined positive coupling if any member of the subfamily scored LogRAi ≥ -1 and negative coupling if all of the members scored LogRAi < -1 (Figure 3A-B). ROC analysis gives AUC = 0.78 (Figure S4A) when considering high-confidence known coupling data and suggested a threshold of LogRAi ≥ -1.0 for defining true couplings.   The score associated to this interaction has a LogRAi ≥ -1.0.

F2R up-regulates the activity of GNAZ by binding.
  Evidence (PMID 31160049; Homo sapiens, HEK-293A cell; GPCR-Ga dataset): Here we systematically quantified ligand-induced interactions between 148 GPCRs and all 11 unique G alpha subunit C-termini. For each receptor, we probed chimeric G alpha subunit activation via a transforming growth factor-alpha (TGF alpha) shedding response in HEK293 cells lacking endogenous Gq/11- and G12/13- signaling.   We defined positive coupling if any member of the subfamily scored LogRAi ≥ -1 and negative coupling if all of the members scored LogRAi < -1 (Figure 3A-B). ROC analysis gives AUC = 0.78 (Figure S4A) when considering high-confidence known coupling data and suggested a threshold of LogRAi ≥ -1.0 for defining true couplings.   The score associated to this interaction has a LogRAi ≥ -1.0.

F2R up-regulates the activity of GNAO1 by binding.
  Evidence (PMID 31160049; Homo sapiens; GPCR-Ga dataset): Here we systematically quantified ligand-induced interactions between 148 GPCRs and all 11 unique G alpha subunit C-termini. For each receptor, we probed chimeric G alpha subunit activation via a transforming growth factor-alpha (TGF alpha) shedding response in HEK293 cells lacking endogenous Gq/11- and G12/13- signaling.   We defined positive coupling if any member of the subfamily scored LogRAi ≥ -1 and negative coupling if all of the members scored LogRAi < -1 (Figure 3A-B). ROC analysis gives AUC = 0.78 (Figure S4A) when considering high-confidence known coupling data and suggested a threshold of LogRAi ≥ -1.0 for defining true couplings.   The score associated to this interaction has a LogRAi ≥ -1.0.

F2R up-regulates the activity of GNAI3 by binding.
  Evidence (PMID 31160049; Homo sapiens; GPCR-Ga dataset): Here we systematically quantified ligand-induced interactions between 148 GPCRs and all 11 unique G alpha subunit C-termini. For each receptor, we probed chimeric G alpha subunit activation via a transforming growth factor-alpha (TGF alpha) shedding response in HEK293 cells lacking endogenous Gq/11- and G12/13- signaling.   We defined positive coupling if any member of the subfamily scored LogRAi ≥ -1 and negative coupling if all of the members scored LogRAi < -1 (Figure 3A-B). ROC analysis gives AUC = 0.78 (Figure S4A) when considering high-confidence known coupling data and suggested a threshold of LogRAi ≥ -1.0 for defining true couplings.   The score associated to this interaction has a LogRAi ≥ -1.0.

F2R up-regulates the activity of GNAI1 by binding.
  Evidence (PMID 31160049; Homo sapiens; GPCR-Ga dataset): Here we systematically quantified ligand-induced interactions between 148 GPCRs and all 11 unique G alpha subunit C-termini. For each receptor, we probed chimeric G alpha subunit activation via a transforming growth factor-alpha (TGF alpha) shedding response in HEK293 cells lacking endogenous Gq/11- and G12/13- signaling.   We defined positive coupling if any member of the subfamily scored LogRAi ≥ -1 and negative coupling if all of the members scored LogRAi < -1 (Figure 3A-B). ROC analysis gives AUC = 0.78 (Figure S4A) when considering high-confidence known coupling data and suggested a threshold of LogRAi ≥ -1.0 for defining true couplings.   The score associated to this interaction has a LogRAi ≥ -1.0.

F2R up-regulates GNA12 by binding.
  Evidence (PMID 22972936; Homo sapiens): Par1 acts through g12/13 and rho gtpase to inhibit the lats1/2 kinase.

F2R up-regulates GNA13 by binding.
  Evidence (PMID 22318735; Homo sapiens): The protease-activated receptors (PAR)2 are a class of G protein-coupled receptors (GPCR) that are activated by the proteolysis of the N-terminal exodomain. Upon proteolysis, the newly formed n terminus acts as a tethered ligand that activates the receptor and initiates signaling cascades through multiple g proteins (galfaq, galfai, and galfa12/13).

BDKRB2 (B2 bradykinin receptor) up-regulates the activity of GNA13 by binding.
  Evidence (PMID 31160049; Homo sapiens, HEK-293A cell; GPCR-Ga dataset): Here we systematically quantified ligand-induced interactions between 148 GPCRs and all 11 unique G alpha subunit C-termini. For each receptor, we probed chimeric G alpha subunit activation via a transforming growth factor-alpha (TGF alpha) shedding response in HEK293 cells lacking endogenous Gq/11- and G12/13- signaling.   We defined positive coupling if any member of the subfamily scored LogRAi ≥ -1 and negative coupling if all of the members scored LogRAi < -1 (Figure 3A-B). ROC analysis gives AUC = 0.78 (Figure S4A) when considering high-confidence known coupling data and suggested a threshold of LogRAi ≥ -1.0 for defining true couplings.   The score associated to this interaction has a LogRAi ≥ -1.0.

BDKRB2 up-regulates the activity of GNA12 by binding.
  Evidence (PMID 31160049; Homo sapiens, HEK-293A cell; GPCR-Ga dataset): Here we systematically quantified ligand-induced interactions between 148 GPCRs and all 11 unique G alpha subunit C-termini. For each receptor, we probed chimeric G alpha subunit activation via a transforming growth factor-alpha (TGF alpha) shedding response in HEK293 cells lacking endogenous Gq/11- and G12/13- signaling.   We defined positive coupling if any member of the subfamily scored LogRAi ≥ -1 and negative coupling if all of the members scored LogRAi < -1 (Figure 3A-B). ROC analysis gives AUC = 0.78 (Figure S4A) when considering high-confidence known coupling data and suggested a threshold of LogRAi ≥ -1.0 for defining true couplings.   The score associated to this interaction has a LogRAi ≥ -1.0.

BDKRB2 up-regulates the activity of GNA15 by binding.
  Evidence (PMID 31160049; Homo sapiens, HEK-293A cell; GPCR-Ga dataset): Here we systematically quantified ligand-induced interactions between 148 GPCRs and all 11 unique G alpha subunit C-termini. For each receptor, we probed chimeric G alpha subunit activation via a transforming growth factor-alpha (TGF alpha) shedding response in HEK293 cells lacking endogenous Gq/11- and G12/13- signaling.   We defined positive coupling if any member of the subfamily scored LogRAi ≥ -1 and negative coupling if all of the members scored LogRAi < -1 (Figure 3A-B). ROC analysis gives AUC = 0.78 (Figure S4A) when considering high-confidence known coupling data and suggested a threshold of LogRAi ≥ -1.0 for defining true couplings.   The score associated to this interaction has a LogRAi ≥ -1.0.

BDKRB2 up-regulates the activity of GNA14 by binding.
  Evidence (PMID 31160049; Homo sapiens, HEK-293A cell; GPCR-Ga dataset): Here we systematically quantified ligand-induced interactions between 148 GPCRs and all 11 unique G alpha subunit C-termini. For each receptor, we probed chimeric G alpha subunit activation via a transforming growth factor-alpha (TGF alpha) shedding response in HEK293 cells lacking endogenous Gq/11- and G12/13- signaling.   We defined positive coupling if any member of the subfamily scored LogRAi ≥ -1 and negative coupling if all of the members scored LogRAi < -1 (Figure 3A-B). ROC analysis gives AUC = 0.78 (Figure S4A) when considering high-confidence known coupling data and suggested a threshold of LogRAi ≥ -1.0 for defining true couplings.   The score associated to this interaction has a LogRAi ≥ -1.0.

BDKRB2 up-regulates the activity of GNAQ by binding.
  Evidence (PMID 31160049; Homo sapiens, HEK-293A cell; GPCR-Ga dataset): Here we systematically quantified ligand-induced interactions between 148 GPCRs and all 11 unique G alpha subunit C-termini. For each receptor, we probed chimeric G alpha subunit activation via a transforming growth factor-alpha (TGF alpha) shedding response in HEK293 cells lacking endogenous Gq/11- and G12/13- signaling.   We defined positive coupling if any member of the subfamily scored LogRAi ≥ -1 and negative coupling if all of the members scored LogRAi < -1 (Figure 3A-B). ROC analysis gives AUC = 0.78 (Figure S4A) when considering high-confidence known coupling data and suggested a threshold of LogRAi ≥ -1.0 for defining true couplings.   The score associated to this interaction has a LogRAi ≥ -1.0.

BDKRB2 up-regulates the activity of GNAO1 by binding.
  Evidence (PMID 31160049; Homo sapiens, HEK-293A cell; GPCR-Ga dataset): Here we systematically quantified ligand-induced interactions between 148 GPCRs and all 11 unique G alpha subunit C-termini. For each receptor, we probed chimeric G alpha subunit activation via a transforming growth factor-alpha (TGF alpha) shedding response in HEK293 cells lacking endogenous Gq/11- and G12/13- signaling.   We defined positive coupling if any member of the subfamily scored LogRAi ≥ -1 and negative coupling if all of the members scored LogRAi < -1 (Figure 3A-B). ROC analysis gives AUC = 0.78 (Figure S4A) when considering high-confidence known coupling data and suggested a threshold of LogRAi ≥ -1.0 for defining true couplings.   The score associated to this interaction has a LogRAi ≥ -1.0.

BDKRB2 up-regulates the activity of GNAI3 by binding.
  Evidence (PMID 31160049; Homo sapiens, HEK-293A cell; GPCR-Ga dataset): Here we systematically quantified ligand-induced interactions between 148 GPCRs and all 11 unique G alpha subunit C-termini. For each receptor, we probed chimeric G alpha subunit activation via a transforming growth factor-alpha (TGF alpha) shedding response in HEK293 cells lacking endogenous Gq/11- and G12/13- signaling.   We defined positive coupling if any member of the subfamily scored LogRAi ≥ -1 and negative coupling if all of the members scored LogRAi < -1 (Figure 3A-B). ROC analysis gives AUC = 0.78 (Figure S4A) when considering high-confidence known coupling data and suggested a threshold of LogRAi ≥ -1.0 for defining true couplings.   The score associated to this interaction has a LogRAi ≥ -1.0.

BDKRB2 up-regulates the activity of GNAI1 by binding.
  Evidence (PMID 31160049; Homo sapiens, HEK-293A cell; GPCR-Ga dataset): Here we systematically quantified ligand-induced interactions between 148 GPCRs and all 11 unique G alpha subunit C-termini. For each receptor, we probed chimeric G alpha subunit activation via a transforming growth factor-alpha (TGF alpha) shedding response in HEK293 cells lacking endogenous Gq/11- and G12/13- signaling.   We defined positive coupling if any member of the subfamily scored LogRAi ≥ -1 and negative coupling if all of the members scored LogRAi < -1 (Figure 3A-B). ROC analysis gives AUC = 0.78 (Figure S4A) when considering high-confidence known coupling data and suggested a threshold of LogRAi ≥ -1.0 for defining true couplings.   The score associated to this interaction has a LogRAi ≥ -1.0.

FOXA1 (Hepatocyte nuclear factor 3-alpha) represses the expression of AR by transcriptional regulation.
  Evidence (PMID 24875621; Homo sapiens): FOXA1 directly inhibits AR expression and thus the transcription of its target genes. FOXA1 inhibits AR gene expression in prostate cancer. oss of FOXA1 may lead to androgen-independent AR signaling and thus castration-resistant prostate cancer progression. Indeed, we have recently reported that FOXA1 is downregulated in CRPC

NCOA2 (Nuclear receptor coactivator 2) up-regulates the activity of AR by binding.
  Evidence (PMID 24239470; Homo sapiens): The NCOA2 gene encodes a transcriptional coactivator (SRC-2) that modulates gene expression by hormone receptors, including AR. NCOA2 is both amplified and rarely mutated in prostate cancers, with higher NCOA2 levels resulting in increased androgen signaling readout. Furthermore, as mentioned previously, SRC-3, a close homolog encoded by NCOA3, is a substrate of SPOP whose protein levels are increased by SPOP mutation, potentially linking these common point mutations to the androgen axis

NCOA2 up-regulates PPARG by binding.
  Evidence (PMID 18584035; Homo sapiens): Collectively, our data provide the first evidence that erbeta-deficiency protects against diet-induced ir and glucose intolerance which involves an augmented ppargamma signaling in adipose tissue. Moreover, our data suggest that the coactivators src1 and tif2 are involved in this interaction.

hsa-miR-182-5p (microRNA) represses the expression of GNA13 by post transcriptional regulation.
  Evidence (PMID 23329838; Homo sapiens, PC-3 cell): Taken together these data indicate that GNA13 is an important target of miR-182 and -200a, which bind to the 3'-UTR of GNA13 and down-regulate its protein expression in PC3 cells

hsa-miR-200a-5p (microRNA) represses the expression of GNA13 by post transcriptional regulation.
  Evidence (PMID 23329838; Homo sapiens, PC-3 cell): Taken together these data indicate that GNA13 is an important target of miR-182 and -200a, which bind to the 3 -UTR of GNA13 and down-regulate its protein expression in PC3 cells.

hsa-mir-494-3p (microRNA) represses the expression of CXCR4 by post transcriptional regulation.
  Evidence (PMID 25955111; Homo sapiens, MDA-MB-231 cell): MiR-494 suppresses the progression of breast cancer through the Wnt/β-catenin signaling pathway, which is mediated by CXCR4.

GNA14 (Guanine nucleotide-binding protein subunit alpha-14) up-regulates the activity of PLCB1 by binding.
  Evidence (PMID 1334487; Chlorocebus aethiops, COS-7 cell): This suggests that both Gal4 and Gal6 can activate PLC b1.

MYC (Myc proto-oncogene protein) up-regulates Proliferation (phenotype) (indirect).
  Evidence (PMID 9552384; Homo sapiens): C-myc has emerged as one of the central regulators of mammalian cell proliferation.

GNAI3 (Guanine nucleotide-binding protein G(i) subunit alpha-3) down-regulates the activity of ADCY1 by binding.
  Evidence (PMID 19703466; Homo sapiens): Adenylate cyclase is regulated by stimulatory hormones through Gs(alpha s beta gamma) and inhibitory hormones through Gi(alpha i beta gamma)

GNAO1 (Guanine nucleotide-binding protein G(o) subunit alpha) down-regulates CREB1 (indirect).
  Evidence (PMID 39580518; Homo sapiens, GSC cell line): These data demonstrate that GNAO1 overexpression decreases CREB protein expression

GNAO1 down-regulates HES1.
  Evidence (PMID 39580518; Homo sapiens, GSC cell line): GNAO1 overexpression enhances GSC differentiation by downregulating neural progenitor gene HES1

AR (Androgen receptor) increases the expression of NKX3-1 by transcriptional regulation.
  Evidence (PMID 16697957; Homo sapiens): Whereas androgen receptor (AR) positively regulates NKX3.1 expression, NKX3.1 negatively modulates AR transcription and consequently the AR-associated signaling events.

AR increases the expression of TMPRSS2 by transcriptional regulation.
  Evidence (PMID 24505269; Homo sapiens): Recurrent gene fusion between the androgen-regulated gene TMPRSS2 and members of the ETS transcription factor family, most commonly ERG, are present in about 50% of prostate cancer cases. Presence of this fusion gene is a critical event in the development of prostate cancer. the more aggressive phenotype that arises with the presence of TMPRSS2-ERG at least in part is caused by changes in the tumor stroma.

AR increases the expression of UBE2C by transcriptional regulation.
  Evidence (PMID 19632176; Homo sapiens): The evolution of prostate cancer from an androgen-dependent state (ADPCa) to one that is androgen-independent (AIPCa) marks its lethal progression. The androgen receptor (AR) is essential in both, though its function in AIPCa is poorly understood. We have defined the direct AR-dependent target genes in both AIPCa and ADPCa by generating AR-dependent gene expression profiles and AR cistromes. In contrast to ADPCa, AR selectively up-regulates M-phase cell cycle genes in AIPCa including UBE2C, a gene that inactivates the M-phase checkpoint.

AR up-regulates Proliferation (phenotype) (indirect).
  Evidence (PMID 15861399; Homo sapiens): AR homodimers recruit a panoply of factors including coactivators and mediator proteins whose enzymatic activities promote chromatin remodeling and transcriptional regulation of target genes leading to cell differentiation, survival, and proliferation

AR up-regulates Survival (phenotype) (indirect).
  Evidence (PMID 15861399; Homo sapiens): AR homodimers recruit a panoply of factors including coactivators and mediator proteins whose enzymatic activities promote chromatin remodeling and transcriptional regulation of target genes leading to cell differentiation, survival, and proliferation

AR up-regulates Differentiation (phenotype) (indirect).
  Evidence (PMID 15861399; Homo sapiens): AR homodimers recruit a panoply of factors including coactivators and mediator proteins whose enzymatic activities promote chromatin remodeling and transcriptional regulation of target genes leading to cell differentiation, survival, and proliferation

GNAZ (Guanine nucleotide-binding protein G(z) subunit alpha) down-regulates the activity of ADCY1 by binding.
  Evidence (PMID 7829508; Spodoptera frugiperda, SF-9 cell): Activated a z inhibits the activity of type I and type V adenylyl cyclases.

EDNRA (Endothelin-1 receptor) up-regulates GNA13 by binding.
  Evidence (PMID 10199825; Homo sapiens, kidney): We studied the ability of et receptors to activate galfa13 using an assay for g protein alfa-chain activation that is based on the fact that an activated (gtp-bound) alfa-chain is resistant to trypsinization compared with an inactive (gdp-bound) alfa-chain.

EDNRA up-regulates the activity of GNA14 by binding.
  Evidence (PMID 31160049; Homo sapiens, HEK-293A cell; GPCR-Ga dataset): Here we systematically quantified ligand-induced interactions between 148 GPCRs and all 11 unique G alpha subunit C-termini. For each receptor, we probed chimeric G alpha subunit activation via a transforming growth factor-alpha (TGF alpha) shedding response in HEK293 cells lacking endogenous Gq/11- and G12/13- signaling.   We defined positive coupling if any member of the subfamily scored LogRAi ≥ -1 and negative coupling if all of the members scored LogRAi < -1 (Figure 3A-B). ROC analysis gives AUC = 0.78 (Figure S4A) when considering high-confidence known coupling data and suggested a threshold of LogRAi ≥ -1.0 for defining true couplings.   The score associated to this interaction has a LogRAi ≥ -1.0.

EDNRA up-regulates the activity of GNAZ by binding.
  Evidence (PMID 31160049; Homo sapiens; GPCR-Ga dataset): Here we systematically quantified ligand-induced interactions between 148 GPCRs and all 11 unique G alpha subunit C-termini. For each receptor, we probed chimeric G alpha subunit activation via a transforming growth factor-alpha (TGF alpha) shedding response in HEK293 cells lacking endogenous Gq/11- and G12/13- signaling.   We defined positive coupling if any member of the subfamily scored LogRAi ≥ -1 and negative coupling if all of the members scored LogRAi < -1 (Figure 3A-B). ROC analysis gives AUC = 0.78 (Figure S4A) when considering high-confidence known coupling data and suggested a threshold of LogRAi ≥ -1.0 for defining true couplings.   The score associated to this interaction has a LogRAi ≥ -1.0.

EDNRA up-regulates the activity of GNAO1 by binding.
  Evidence (PMID 31160049; Homo sapiens; GPCR-Ga dataset): Here we systematically quantified ligand-induced interactions between 148 GPCRs and all 11 unique G alpha subunit C-termini. For each receptor, we probed chimeric G alpha subunit activation via a transforming growth factor-alpha (TGF alpha) shedding response in HEK293 cells lacking endogenous Gq/11- and G12/13- signaling.   We defined positive coupling if any member of the subfamily scored LogRAi ≥ -1 and negative coupling if all of the members scored LogRAi < -1 (Figure 3A-B). ROC analysis gives AUC = 0.78 (Figure S4A) when considering high-confidence known coupling data and suggested a threshold of LogRAi ≥ -1.0 for defining true couplings.   The score associated to this interaction has a LogRAi ≥ -1.0.

EDNRA up-regulates the activity of GNAI3 by binding.
  Evidence (PMID 31160049; Homo sapiens, HEK-293A cell; GPCR-Ga dataset): Here we systematically quantified ligand-induced interactions between 148 GPCRs and all 11 unique G alpha subunit C-termini. For each receptor, we probed chimeric G alpha subunit activation via a transforming growth factor-alpha (TGF alpha) shedding response in HEK293 cells lacking endogenous Gq/11- and G12/13- signaling.   We defined positive coupling if any member of the subfamily scored LogRAi ≥ -1 and negative coupling if all of the members scored LogRAi < -1 (Figure 3A-B). ROC analysis gives AUC = 0.78 (Figure S4A) when considering high-confidence known coupling data and suggested a threshold of LogRAi ≥ -1.0 for defining true couplings.   The score associated to this interaction has a LogRAi ≥ -1.0.

EDNRA up-regulates the activity of GNAI1 by binding.
  Evidence (PMID 31160049; Homo sapiens; GPCR-Ga dataset): Here we systematically quantified ligand-induced interactions between 148 GPCRs and all 11 unique G alpha subunit C-termini. For each receptor, we probed chimeric G alpha subunit activation via a transforming growth factor-alpha (TGF alpha) shedding response in HEK293 cells lacking endogenous Gq/11- and G12/13- signaling.   We defined positive coupling if any member of the subfamily scored LogRAi ≥ -1 and negative coupling if all of the members scored LogRAi < -1 (Figure 3A-B). ROC analysis gives AUC = 0.78 (Figure S4A) when considering high-confidence known coupling data and suggested a threshold of LogRAi ≥ -1.0 for defining true couplings.   The score associated to this interaction has a LogRAi ≥ -1.0.

EDNRA up-regulates GNAQ by binding.
  Evidence (PMID 15475516; Homo sapiens, muscle, smooth muscle): The response to endothelin-1 (et-1) consisted of two phases in both cell types. The initial, transient phase of contraction and phosphorylation of 20-kda myosin light chain (mlc20) was mediated additively by eta and etb receptors and initiated by galphaq-, ca2+/calmodulin-dependent activation of mlc kinase.

EDNRA up-regulates the activity of GNAL by binding.
  Evidence (PMID 31160049; Homo sapiens, HEK-293A cell; GPCR-Ga dataset): Here we systematically quantified ligand-induced interactions between 148 GPCRs and all 11 unique G alpha subunit C-termini. For each receptor, we probed chimeric G alpha subunit activation via a transforming growth factor-alpha (TGF alpha) shedding response in HEK293 cells lacking endogenous Gq/11- and G12/13- signaling.   We defined positive coupling if any member of the subfamily scored LogRAi ≥ -1 and negative coupling if all of the members scored LogRAi < -1 (Figure 3A-B). ROC analysis gives AUC = 0.78 (Figure S4A) when considering high-confidence known coupling data and suggested a threshold of LogRAi ≥ -1.0 for defining true couplings.   The score associated to this interaction has a LogRAi ≥ -1.0.

EDNRA up-regulates the activity of GNAS by binding.
  Evidence (PMID 31160049; Homo sapiens; GPCR-Ga dataset): Here we systematically quantified ligand-induced interactions between 148 GPCRs and all 11 unique G alpha subunit C-termini. For each receptor, we probed chimeric G alpha subunit activation via a transforming growth factor-alpha (TGF alpha) shedding response in HEK293 cells lacking endogenous Gq/11- and G12/13- signaling.   We defined positive coupling if any member of the subfamily scored LogRAi ≥ -1 and negative coupling if all of the members scored LogRAi < -1 (Figure 3A-B). ROC analysis gives AUC = 0.78 (Figure S4A) when considering high-confidence known coupling data and suggested a threshold of LogRAi ≥ -1.0 for defining true couplings.   The score associated to this interaction has a LogRAi ≥ -1.0.

GRPR (Gastrin-releasing peptide receptor) up-regulates the activity of GNA14 by binding.
  Evidence (PMID 31160049; Homo sapiens, HEK-293A cell; GPCR-Ga dataset): Here we systematically quantified ligand-induced interactions between 148 GPCRs and all 11 unique G alpha subunit C-termini. For each receptor, we probed chimeric G alpha subunit activation via a transforming growth factor-alpha (TGF alpha) shedding response in HEK293 cells lacking endogenous Gq/11- and G12/13- signaling.   We defined positive coupling if any member of the subfamily scored LogRAi ≥ -1 and negative coupling if all of the members scored LogRAi < -1 (Figure 3A-B). ROC analysis gives AUC = 0.78 (Figure S4A) when considering high-confidence known coupling data and suggested a threshold of LogRAi ≥ -1.0 for defining true couplings.   The score associated to this interaction has a LogRAi ≥ -1.0.

GRPR up-regulates the activity of GNAZ by binding.
  Evidence (PMID 31160049; Homo sapiens, HEK-293A cell; GPCR-Ga dataset): Here we systematically quantified ligand-induced interactions between 148 GPCRs and all 11 unique G alpha subunit C-termini. For each receptor, we probed chimeric G alpha subunit activation via a transforming growth factor-alpha (TGF alpha) shedding response in HEK293 cells lacking endogenous Gq/11- and G12/13- signaling.   We defined positive coupling if any member of the subfamily scored LogRAi ≥ -1 and negative coupling if all of the members scored LogRAi < -1 (Figure 3A-B). ROC analysis gives AUC = 0.78 (Figure S4A) when considering high-confidence known coupling data and suggested a threshold of LogRAi ≥ -1.0 for defining true couplings.   The score associated to this interaction has a LogRAi ≥ -1.0.

GRPR up-regulates the activity of GNAO1 by binding.
  Evidence (PMID 31160049; Homo sapiens, HEK-293A cell; GPCR-Ga dataset): Here we systematically quantified ligand-induced interactions between 148 GPCRs and all 11 unique G alpha subunit C-termini. For each receptor, we probed chimeric G alpha subunit activation via a transforming growth factor-alpha (TGF alpha) shedding response in HEK293 cells lacking endogenous Gq/11- and G12/13- signaling.   We defined positive coupling if any member of the subfamily scored LogRAi ≥ -1 and negative coupling if all of the members scored LogRAi < -1 (Figure 3A-B). ROC analysis gives AUC = 0.78 (Figure S4A) when considering high-confidence known coupling data and suggested a threshold of LogRAi ≥ -1.0 for defining true couplings.   The score associated to this interaction has a LogRAi ≥ -1.0.

GRPR up-regulates the activity of GNAI3 by binding.
  Evidence (PMID 31160049; Homo sapiens, HEK-293A cell; GPCR-Ga dataset): Here we systematically quantified ligand-induced interactions between 148 GPCRs and all 11 unique G alpha subunit C-termini. For each receptor, we probed chimeric G alpha subunit activation via a transforming growth factor-alpha (TGF alpha) shedding response in HEK293 cells lacking endogenous Gq/11- and G12/13- signaling.   We defined positive coupling if any member of the subfamily scored LogRAi ≥ -1 and negative coupling if all of the members scored LogRAi < -1 (Figure 3A-B). ROC analysis gives AUC = 0.78 (Figure S4A) when considering high-confidence known coupling data and suggested a threshold of LogRAi ≥ -1.0 for defining true couplings.   The score associated to this interaction has a LogRAi ≥ -1.0.

GRPR up-regulates the activity of GNAI1 by binding.
  Evidence (PMID 31160049; Homo sapiens, HEK-293A cell; GPCR-Ga dataset): Here we systematically quantified ligand-induced interactions between 148 GPCRs and all 11 unique G alpha subunit C-termini. For each receptor, we probed chimeric G alpha subunit activation via a transforming growth factor-alpha (TGF alpha) shedding response in HEK293 cells lacking endogenous Gq/11- and G12/13- signaling.   We defined positive coupling if any member of the subfamily scored LogRAi ≥ -1 and negative coupling if all of the members scored LogRAi < -1 (Figure 3A-B). ROC analysis gives AUC = 0.78 (Figure S4A) when considering high-confidence known coupling data and suggested a threshold of LogRAi ≥ -1.0 for defining true couplings.   The score associated to this interaction has a LogRAi ≥ -1.0.

GRPR up-regulates GNAQ by binding.
  Evidence (PMID 17251915; Homo sapiens, small cell lung cancer cell): Gastrin-releasing peptide receptors (grpr) are coupled primarily to galfaq, and are highly expressed in many cancers, including small-cell lung cancer

GRPR up-regulates the activity of GNAL by binding.
  Evidence (PMID 31160049; Homo sapiens, HEK-293A cell; GPCR-Ga dataset): Here we systematically quantified ligand-induced interactions between 148 GPCRs and all 11 unique G alpha subunit C-termini. For each receptor, we probed chimeric G alpha subunit activation via a transforming growth factor-alpha (TGF alpha) shedding response in HEK293 cells lacking endogenous Gq/11- and G12/13- signaling.   We defined positive coupling if any member of the subfamily scored LogRAi ≥ -1 and negative coupling if all of the members scored LogRAi < -1 (Figure 3A-B). ROC analysis gives AUC = 0.78 (Figure S4A) when considering high-confidence known coupling data and suggested a threshold of LogRAi ≥ -1.0 for defining true couplings.   The score associated to this interaction has a LogRAi ≥ -1.0.

GRPR up-regulates the activity of GNAS by binding.
  Evidence (PMID 31160049; Homo sapiens; GPCR-Ga dataset): Here we systematically quantified ligand-induced interactions between 148 GPCRs and all 11 unique G alpha subunit C-termini. For each receptor, we probed chimeric G alpha subunit activation via a transforming growth factor-alpha (TGF alpha) shedding response in HEK293 cells lacking endogenous Gq/11- and G12/13- signaling.   We defined positive coupling if any member of the subfamily scored LogRAi ≥ -1 and negative coupling if all of the members scored LogRAi < -1 (Figure 3A-B). ROC analysis gives AUC = 0.78 (Figure S4A) when considering high-confidence known coupling data and suggested a threshold of LogRAi ≥ -1.0 for defining true couplings.   The score associated to this interaction has a LogRAi ≥ -1.0.

AGTR1 (Type-1 angiotensin II receptor) up-regulates the activity of GNA15 by binding.
  Evidence (PMID 31160049; Homo sapiens, HEK-293A cell; GPCR-Ga dataset): Here we systematically quantified ligand-induced interactions between 148 GPCRs and all 11 unique G alpha subunit C-termini. For each receptor, we probed chimeric G alpha subunit activation via a transforming growth factor-alpha (TGF alpha) shedding response in HEK293 cells lacking endogenous Gq/11- and G12/13- signaling.   We defined positive coupling if any member of the subfamily scored LogRAi ≥ -1 and negative coupling if all of the members scored LogRAi < -1 (Figure 3A-B). ROC analysis gives AUC = 0.78 (Figure S4A) when considering high-confidence known coupling data and suggested a threshold of LogRAi ≥ -1.0 for defining true couplings.   The score associated to this interaction has a LogRAi ≥ -1.0.

AGTR1 up-regulates the activity of GNA14 by binding.
  Evidence (PMID 31160049; Homo sapiens, HEK-293A cell; GPCR-Ga dataset): Here we systematically quantified ligand-induced interactions between 148 GPCRs and all 11 unique G alpha subunit C-termini. For each receptor, we probed chimeric G alpha subunit activation via a transforming growth factor-alpha (TGF alpha) shedding response in HEK293 cells lacking endogenous Gq/11- and G12/13- signaling.   We defined positive coupling if any member of the subfamily scored LogRAi ≥ -1 and negative coupling if all of the members scored LogRAi < -1 (Figure 3A-B). ROC analysis gives AUC = 0.78 (Figure S4A) when considering high-confidence known coupling data and suggested a threshold of LogRAi ≥ -1.0 for defining true couplings.   The score associated to this interaction has a LogRAi ≥ -1.0.

AGTR1 up-regulates the activity of GNAI3 by binding.
  Evidence (PMID 31160049; Homo sapiens, HEK-293A cell; GPCR-Ga dataset): Here we systematically quantified ligand-induced interactions between 148 GPCRs and all 11 unique G alpha subunit C-termini. For each receptor, we probed chimeric G alpha subunit activation via a transforming growth factor-alpha (TGF alpha) shedding response in HEK293 cells lacking endogenous Gq/11- and G12/13- signaling.   We defined positive coupling if any member of the subfamily scored LogRAi ≥ -1 and negative coupling if all of the members scored LogRAi < -1 (Figure 3A-B). ROC analysis gives AUC = 0.78 (Figure S4A) when considering high-confidence known coupling data and suggested a threshold of LogRAi ≥ -1.0 for defining true couplings.   The score associated to this interaction has a LogRAi ≥ -1.0.

AGTR1 up-regulates the activity of GNAI1 by binding.
  Evidence (PMID 31160049; Homo sapiens, HEK-293A cell; GPCR-Ga dataset): Here we systematically quantified ligand-induced interactions between 148 GPCRs and all 11 unique G alpha subunit C-termini. For each receptor, we probed chimeric G alpha subunit activation via a transforming growth factor-alpha (TGF alpha) shedding response in HEK293 cells lacking endogenous Gq/11- and G12/13- signaling.   We defined positive coupling if any member of the subfamily scored LogRAi ≥ -1 and negative coupling if all of the members scored LogRAi < -1 (Figure 3A-B). ROC analysis gives AUC = 0.78 (Figure S4A) when considering high-confidence known coupling data and suggested a threshold of LogRAi ≥ -1.0 for defining true couplings.   The score associated to this interaction has a LogRAi ≥ -1.0.

AGTR1 up-regulates GNA13 by binding.
  Evidence (PMID 21289285; Homo sapiens): These results indicate that ang ii increases endothelial arginase activity/expression through galfa12/13 g proteins coupled to at(1) receptors and subsequent activation of rhoa/rock/p38 mapk pathways leading to endothelial dysfunction.

AGTR1 up-regulates GNAQ by binding.
  Evidence (PMID 11313903; Homo sapiens): These neuropeptide gpcrs are coupled to the activation of phospholipase c, and therefore to calcium ele- vation and protein kinase c (pkc) activation, through g proteins of the alfaq family.

AGTR1 up-regulates the activity of GNA11 by binding.
  Evidence (PMID 20181817; Homo sapiens, HEK-293 cell): The angiotensin II type 1 receptor (AT1 R) is a G q/11-coupled G protein-coupled receptor that is widely expressed in multiple tissues, including vascular smooth muscle cells, brain, and kidney.

AGTR1 up-regulates GNG12 by binding.
  Evidence (PMID 21289285; Homo sapiens): These results indicate that ang ii increases endothelial arginase activity/expression through galfa12/13 g proteins coupled to at(1) receptors and subsequent activation of rhoa/rock/p38 mapk pathways leading to endothelial dysfunction.

GNA15 (Guanine nucleotide-binding protein subunit alpha-15) up-regulates the activity of PLCB1 by binding.
  Evidence (PMID 1334487; Chlorocebus aethiops, COS-7 cell): This suggests that both Gal4 and Gal6 can activate PLC b1.

PTGER4 (Prostaglandin E2 receptor EP4 subtype) up-regulates the activity of GNAI1 by binding.
  Evidence (PMID 31160049; Homo sapiens, HEK-293A cell; GPCR-Ga dataset): Here we systematically quantified ligand-induced interactions between 148 GPCRs and all 11 unique G alpha subunit C-termini. For each receptor, we probed chimeric G alpha subunit activation via a transforming growth factor-alpha (TGF alpha) shedding response in HEK293 cells lacking endogenous Gq/11- and G12/13- signaling.   We defined positive coupling if any member of the subfamily scored LogRAi ≥ -1 and negative coupling if all of the members scored LogRAi < -1 (Figure 3A-B). ROC analysis gives AUC = 0.78 (Figure S4A) when considering high-confidence known coupling data and suggested a threshold of LogRAi ≥ -1.0 for defining true couplings.   The score associated to this interaction has a LogRAi ≥ -1.0.

PTGER4 up-regulates the activity of GNAL by binding.
  Evidence (PMID 31160049; Homo sapiens, HEK-293A cell; GPCR-Ga dataset): Here we systematically quantified ligand-induced interactions between 148 GPCRs and all 11 unique G alpha subunit C-termini. For each receptor, we probed chimeric G alpha subunit activation via a transforming growth factor-alpha (TGF alpha) shedding response in HEK293 cells lacking endogenous Gq/11- and G12/13- signaling.   We defined positive coupling if any member of the subfamily scored LogRAi ≥ -1 and negative coupling if all of the members scored LogRAi < -1 (Figure 3A-B). ROC analysis gives AUC = 0.78 (Figure S4A) when considering high-confidence known coupling data and suggested a threshold of LogRAi ≥ -1.0 for defining true couplings.   The score associated to this interaction has a LogRAi ≥ -1.0.

Genes: ADCY1, AGT, AGTR1, AKT1, AKT2, AKT3, AR, BDKRB1, BDKRB2, BTK, CREB1, CXCR4, EDNRA, ERG, EZH2, F2R, FOXA1, GNA11, GNA12, GNA13, GNA14, GNA15, GNAI1, GNAI3, GNAL, GNAO1, GNAQ, GNAS, GNAZ, GNG12, GRP, GRPR, HDAC1, HES1, HGF, LPAR1, MAPK1, MAPK3, MDM2, MET, MYC, NCOA2, NCOA3, NKX3-1, PDPK1, PIK3CA, PLCB1, PPARG, PRKACA, PRKCA, PTEN, PTGER2, PTGER4, RHOA, SPOP, TMPRSS2, TP53, UBE2C